Reaction: 2-(2-methylsulfanyl)propylmaleate + H2O = 2-(3-methylsulfanyl)propylmalate
Mass and charge balanced.
Compounds:
- 2-(2-methylsulfanyl)propylmaleate (MNXM164096; chebi:133500), C8H10O4S, charge -2, SMILES CSCCC/C(=C/C(=O)[O-])C(=O)[O-]
- H2O (WATER; mnx:WATER), H2O, charge 0, SMILES [H]O[H]
- 2-(3-methylsulfanyl)propylmalate (MNXM3443; chebi:58817), C8H12O5S, charge -2, SMILES CSCCCC(O)(CC(=O)[O-])C(=O)[O-]

The same reaction in each source database:
- MetaCyc: 2-[(3'-methylsulfanyl)propyl]malate => 2-[(2'-methylsulfanyl)propyl]maleate + H2O
- Rhea: 2-(3-methylsulfanyl)propylmalate = 2-(2-methylsulfanyl)propylmaleate + H2O
- ModelSEED: 2-(3'-Methylthio)propylmalate = H2O + 2-[(2'-methylsulfanyl)propyl]maleate

Names: 2-(omega-methylthio)alkylmalate dehydratase
EC numbers: 4.2.1.170 (2-(omega-methylthio)alkylmalate dehydratase)
Source identifiers: MetaCyc RXN-18184, Rhea 50652, ModelSEED rxn41769
MetaNetX MNXR121476
